dync1h1 (ZFIN:ZDB-GENE-030131-7050)
Organism: Danio rerio
Type: Gene Ontology causal activity model

Annotated activities:
- dync1h1 acts causally upstream of or within central nervous system myelination [PMID 25488883]
- dync1h1 acts causally upstream of or within camera-type eye photoreceptor cell differentiation [PMID 20412557]
- dync1h1 acts causally upstream of or within myelination [PMID 23167977]